MNXR191588: reaction in the MetaNetX namespace

Reaction: 2-oxo-2'-deoxyadenosine (MNXM1100477) + H2O (WATER) = 2 Hydrogen oxide (MNXM1108316) + 2'-deoxyadenosine (MNXM625)
Mass and charge balanced.

The same reaction in each source database:
- ModelSEED rxn45978: Deoxyadenosine + 2 Hydrogen oxide = H2O + 2'-deoxyisoguanosine
